Organism: Bacillus subtilis subsp. subtilis str. 168
Source: RegPrecise 3
Regulator type: RNA regulatory element
Size: 3 genes in 1 operons
Method: comparative genomics reconstruction; positions are relative to the first gene's start codon

Regulated operons:
Operon infC-rpmI-rplT
  Element: AAATCACAAGCAGAA... at -190 (score 85.7)
  infC (BSU28870): Translation initiation factor 3
  rpmI (BSU28860): LSU ribosomal protein L35p
  rplT (BSU28850): LSU ribosomal protein L20p

Regulon: L20_leader regulon
Biological process: Ribosome biogenesis
Regulator family: RF00558
Regulog: L20_leader - Bacillales
